1-palmitoyl-2-lysophosphatidylcholine
Mus musculus, Comparative Toxicogenomics Database, MeSH C089215

Interactions in context:
- [LIPC gene mutant form co-treated with LIPG gene mutant form] results in decreased abundance of 1-palmitoyl-2-lysophosphatidylcholine (PMID 24777581)
- 1-palmitoyl-2-lysophosphatidylcholine promotes the reaction [Adenosine Triphosphate results in increased phosphorylation of MAPK1 protein] (PMID 17437542)
- [1-palmitoyl-2-lysophosphatidylcholine results in increased susceptibility to 3'-O-(4-benzoyl)benzoyladenosine 5'-triphosphate] which results in increased phosphorylation of MAPK1 protein (PMID 17437542)
- 2',3'-dialdehyde ATP inhibits the reaction [1-palmitoyl-2-lysophosphatidylcholine promotes the reaction [Adenosine Triphosphate results in increased phosphorylation of MAPK1 protein]] (PMID 17437542)
- 1-palmitoyl-2-lysophosphatidylcholine promotes the reaction [Adenosine Triphosphate results in increased phosphorylation of MAPK3 protein] (PMID 17437542)
- [1-palmitoyl-2-lysophosphatidylcholine results in increased susceptibility to 3'-O-(4-benzoyl)benzoyladenosine 5'-triphosphate] which results in increased phosphorylation of MAPK3 protein (PMID 17437542)
- 2',3'-dialdehyde ATP inhibits the reaction [1-palmitoyl-2-lysophosphatidylcholine promotes the reaction [Adenosine Triphosphate results in increased phosphorylation of MAPK3 protein]] (PMID 17437542)
- SMAD3 protein results in decreased abundance of 1-palmitoyl-2-lysophosphatidylcholine (PMID 23034213)

Effects on cell and tissue processes:
- 1-palmitoyl-2-lysophosphatidylcholine affects cellular calcium ion homeostasis, in Microglia, Cell Line, Transformed (PMID 17437542)
- [1-palmitoyl-2-lysophosphatidylcholine affects cellular calcium ion homeostasis] which results in increased import of Calcium, in Microglia, Cell Line, Transformed (PMID 17437542)
- 1-palmitoyl-2-lysophosphatidylcholine promotes the reaction [[3'-O-(4-benzoyl)benzoyladenosine 5'-triphosphate affects cellular calcium ion homeostasis] which results in increased import of Calcium], in Microglia, Cell Line, Transformed (PMID 17437542)
- 1-palmitoyl-2-lysophosphatidylcholine promotes the reaction [[3'-O-(4-benzoyl)benzoyladenosine 5'-triphosphate affects cellular calcium ion homeostasis] which results in increased import of Calcium], in Microglia, Cells, Cultured (PMID 17437542)
- 1-palmitoyl-2-lysophosphatidylcholine promotes the reaction [[Adenosine Triphosphate affects cellular calcium ion homeostasis] which results in increased import of Calcium], in Microglia, Cell Line, Transformed (PMID 17437542)
- 1-palmitoyl-2-lysophosphatidylcholine promotes the reaction [[Adenosine Triphosphate affects cellular calcium ion homeostasis] which results in increased import of Calcium], in Microglia, Cells, Cultured (PMID 17437542)
- [1-palmitoyl-2-lysophosphatidylcholine results in increased susceptibility to 3'-O-(4-benzoyl)benzoyladenosine 5'-triphosphate] which affects cellular calcium ion homeostasis, in Microglia, Cell Line, Transformed (PMID 17437542)
- [1-palmitoyl-2-lysophosphatidylcholine results in increased susceptibility to 3'-O-(4-benzoyl)benzoyladenosine 5'-triphosphate] which affects cellular calcium ion homeostasis, in Microglia, Cells, Cultured (PMID 17437542)
- [[1-palmitoyl-2-lysophosphatidylcholine results in increased susceptibility to 3'-O-(4-benzoyl)benzoyladenosine 5'-triphosphate] which affects cellular calcium ion homeostasis] which results in increased import of Calcium, in Microglia, Cell Line, Transformed (PMID 17437542)
- [[1-palmitoyl-2-lysophosphatidylcholine results in increased susceptibility to 3'-O-(4-benzoyl)benzoyladenosine 5'-triphosphate] which affects cellular calcium ion homeostasis] which results in increased import of Calcium, in Microglia, Cells, Cultured (PMID 17437542)
- [1-palmitoyl-2-lysophosphatidylcholine results in increased susceptibility to Adenosine Triphosphate] which affects cellular calcium ion homeostasis, in Microglia, Cell Line, Transformed (PMID 17437542)
- [1-palmitoyl-2-lysophosphatidylcholine results in increased susceptibility to Adenosine Triphosphate] which affects cellular calcium ion homeostasis, in Microglia, Cells, Cultured (PMID 17437542)
- [[1-palmitoyl-2-lysophosphatidylcholine results in increased susceptibility to Adenosine Triphosphate] which affects cellular calcium ion homeostasis] which results in increased import of Calcium, in Microglia, Cell Line, Transformed (PMID 17437542)
- [[1-palmitoyl-2-lysophosphatidylcholine results in increased susceptibility to Adenosine Triphosphate] which affects cellular calcium ion homeostasis] which results in increased import of Calcium, in Microglia, Cells, Cultured (PMID 17437542)
- 2',3'-dialdehyde ATP inhibits the reaction [1-palmitoyl-2-lysophosphatidylcholine promotes the reaction [[3'-O-(4-benzoyl)benzoyladenosine 5'-triphosphate affects cellular calcium ion homeostasis] which results in increased import of Calcium]], in Microglia, Cell Line, Transformed (PMID 17437542)
- 2',3'-dialdehyde ATP inhibits the reaction [1-palmitoyl-2-lysophosphatidylcholine promotes the reaction [[Adenosine Triphosphate affects cellular calcium ion homeostasis] which results in increased import of Calcium]], in Microglia, Cell Line, Transformed (PMID 17437542)
- coomassie Brilliant Blue inhibits the reaction [1-palmitoyl-2-lysophosphatidylcholine promotes the reaction [[3'-O-(4-benzoyl)benzoyladenosine 5'-triphosphate affects cellular calcium ion homeostasis] which results in increased import of Calcium]], in Microglia, Cell Line, Transformed (PMID 17437542)
- coomassie Brilliant Blue inhibits the reaction [1-palmitoyl-2-lysophosphatidylcholine promotes the reaction [[3'-O-(4-benzoyl)benzoyladenosine 5'-triphosphate affects cellular calcium ion homeostasis] which results in increased import of Calcium]], in Microglia, Cells, Cultured (PMID 17437542)
- coomassie Brilliant Blue inhibits the reaction [1-palmitoyl-2-lysophosphatidylcholine promotes the reaction [[Adenosine Triphosphate affects cellular calcium ion homeostasis] which results in increased import of Calcium]], in Microglia, Cell Line, Transformed (PMID 17437542)
- coomassie Brilliant Blue inhibits the reaction [1-palmitoyl-2-lysophosphatidylcholine promotes the reaction [[Adenosine Triphosphate affects cellular calcium ion homeostasis] which results in increased import of Calcium]], in Microglia, Cells, Cultured (PMID 17437542)
- Egtazic Acid inhibits the reaction [[1-palmitoyl-2-lysophosphatidylcholine affects cellular calcium ion homeostasis] which results in increased import of Calcium], in Microglia, Cell Line, Transformed (PMID 17437542)
- gadolinium chloride affects the reaction [[[1-palmitoyl-2-lysophosphatidylcholine results in increased susceptibility to Adenosine Triphosphate] which affects cellular calcium ion homeostasis] which results in increased import of Calcium], in Microglia, Cell Line, Transformed (PMID 17437542)
- gadolinium chloride inhibits the reaction [[1-palmitoyl-2-lysophosphatidylcholine affects cellular calcium ion homeostasis] which results in increased import of Calcium], in Microglia, Cell Line, Transformed (PMID 17437542)
- lanthanum chloride affects the reaction [[[1-palmitoyl-2-lysophosphatidylcholine results in increased susceptibility to Adenosine Triphosphate] which affects cellular calcium ion homeostasis] which results in increased import of Calcium], in Microglia, Cell Line, Transformed (PMID 17437542)
- lanthanum chloride inhibits the reaction [[1-palmitoyl-2-lysophosphatidylcholine affects cellular calcium ion homeostasis] which results in increased import of Calcium], in Microglia, Cell Line, Transformed (PMID 17437542)
- [1-palmitoyl-2-lysophosphatidylcholine results in increased susceptibility to Adenosine Triphosphate] which affects xenobiotic transport, in Microglia, Cell Line, Transformed (PMID 17437542)
- [[1-palmitoyl-2-lysophosphatidylcholine results in increased susceptibility to Adenosine Triphosphate] which affects xenobiotic transport] which results in increased import of Propidium, in Microglia, Cell Line, Transformed (PMID 17437542)
- [[1-palmitoyl-2-lysophosphatidylcholine results in increased susceptibility to Adenosine Triphosphate] which affects xenobiotic transport] which results in increased import of YO-PRO 1, in Microglia, Cell Line, Transformed (PMID 17437542)
